Regulated operon: yppF
Organism: Bacillus subtilis 168
Source: DBTBS 4.1

Genes
Genes Synonyms Direction Genome position Function COG ID
yppF
+ 2338582..2338770

 

Operon evidence: Genome analysis; upstream and downstream genes are on the opposite strands
Reference:

Promoters

Binding factor Regulation Location Absolute position Binding seq.(cis-element) Experimental evidence
Spo0A Positive ND ND ND Molle V, et al. (2003): GS CH

Terminator

Terminator sequence Absolute position Position from stop codon Free energy [kcal/mol] Downstream of
GCCCCCTATAAAAACGAAAAGAAGACAGCCTTTTACCGGCTGTCTTCTCTTGCAATTTC
                       >>>>>>>       <<<<<<<
2338800..2338820
30..50
-13.5
yppF
